# MOCO_RNA_motif regulon

Organism: Shewanella loihica PV-4
Source: RegPrecise 3
Regulator type: RNA regulatory element
Size: 8 genes in 1 operons
Method: comparative genomics reconstruction; positions are relative to the first gene's start codon

Regulated operons:
Operon moaA-moaB-moaC-moaD-moaE-modA-modB-modC
  Element: AAACGACGGTTCTCC... at -88 (score 95.4)
  moaA (Shew_0087): Molybdenum cofactor biosynthesis protein MoaA
  moaB (Shew_0088): Molybdenum cofactor biosynthesis protein MoaB
  moaC (Shew_0089): Molybdenum cofactor biosynthesis protein MoaC
  moaD (Shew_0090): Molybdenum cofactor biosynthesis protein MoaD
  moaE (Shew_0091): Molybdenum cofactor biosynthesis protein MoaE
  modA (Shew_0092): Molybdenum ABC transporter, periplasmic molybdenum-binding protein ModA (TC 3.A.1.8.1)
  modB (Shew_0093): Molybdenum ABC transporter, permease protein (TC 3.A.1.8.1)
  modC (Shew_0094): Molybdenum ABC transporter, ATP-binding protein (TC 3.A.1.8.1)

Biological process: Molybdopterin biosynthesis; Molybdenum homeostasis
Effector: Molybdenum
Regulator family: RF01055
Regulog: MOCO_RNA_motif - Shewanellaceae
